Pathway figure: Schematic model depicting RARA’s involvement in regulation of intracellular signaling, protein synthesis, and synaptic plasticity in postsynaptic neurons
Paper: Synaptic retinoic acid receptor signaling mediates mTOR-dependent metaplasticity that controls hippocampal learning. Yu-Tien Hsu, et al. Proc Natl Acad Sci U S A. 2019 Apr 2;116(14):7113-7122. PMC6452649, F7
Possible Homo sapiens genes, matched automatically to the figure's text: RARA, TSC1, TSC2, RHEB

Caption: Schematic model depicting RARα’s involvement in regulation of intracellular signaling, protein synthesis, and synaptic plasticity in postsynaptic neurons. In addition to its known function in suppressing GluA1 protein synthesis, RARα, through an unknown mechanism, clamps the ERK/mTOR activation pathway in response to intracellular/extracellular inputs triggered by environmental enrichment, thus stabilizing LTP. In the absence of RARα, GluA1 protein synthesis is derepressed. Moreover, the ERK/mTOR pathway is overactivated by environmental enrichment, leading to enhanced GluA1 and GluA2 synthesis and greater LTP. Rheb, Ras homolog enriched in brain.
